Blasche2021 - Metabolic cooperation and spatiotemporal niche partitioning in a kefir microbial community (BioModels MODEL2204300001): Exchange and demand reactions
Organism: a member of a kefir microbial community
198 reactions.

Boundary reactions, extracellular space, both ways: (S)-Propane-1,2-diol; D-Glucose; H2O; 1,3-Propanediol; 2',3'-Cyclic AMP; 2',3'-Cyclic CMP; 2',3'-Cyclic GMP; 2',3'-Cyclic UMP; H+; 2-Phosphoglycolate; L-Leucine; 3'-AMP; 3'-cmp; 3'-GMP; 3 Hydroxyphenylacetic acid; 3-Hydroxypropanoate; L-alanine-D-glutamate-meso-2,6-diaminoheptanedioate; 3'-UMP; 4-Hydroxyphenylacetaldehyde; L-Alanine; Chloride; L-alanine-D-glutamate-meso-2,6-diaminoheptanedioate-D-alanine; 5-Methylthio-D-ribose; L-Arabinose; 4-Aminobutanoate; Acetaldehyde; Acetate; Choline; N-Acetylneuraminate; Phosphate; R Acetoin; Ammonium; Adenine; Agmatine; 2-Oxoglutarate; L-Malate; D-Alanyl-D-alanine; L-Asparagine; L-Cysteine; D-Alanine; L-Glutamine; Glycine; L-Serine; L-Threonine; L-Arginine; Cys-Gly; N-Acetyl-D-glucosamine(anhydrous)N-Acetylmuramic acid; D Arabinose; Fe3+; L-Lysine; Ornithine; L-Aspartate; Arsenite; Arsenate; Potassium; L-Proline; Methanol; Butanol; Butanesulfonate; Butanesulfonate; Butyrate (n-C4:0); Calcium; Choline sulfate; Magnesium; Mn2+; Co2+; Zinc; Succinate; Formate; Oxalate; CO2; L-Carnitine; Cytosine; Cu2+; Hydrogen cyanide; Cyanate; O2; L-Glutamate; Cytidine; Decanoate (n-C10:0); D-Lactate; Dimethyl sulfide; Dimethyl sulfoxide; D-Serine; Phosphoethanolamine KDO(2)-lipid (A); Ethanolamine; Ethanesulfonate; Ethanesulfonate; Ethanol; H2; Formaldehyde; Fe2+; Fe(III)dicitrate; Fe(III)hydroxamate; Fe(III)hydoxamate, unloaded; Enterochelin; Fe-enterobactin; Fumarate; Sn-Glycero-3-phosphocholine; Sn-Glycero-3-phosphoethanolamine; Glycerophosphoglycerol; Sn-Glycero-3-phospho-1-inositol; Glycerophosphoserine; Reduced glutathione; D-Gluconate; D-Glucuronate; Glycerol 3-phosphate; Glycine betaine; Glycerol 2-phosphate; (R)-Glycerate; Glycolate; Glycerol; Guanosine; Oxidized glutathione; Hydrogen peroxide; Guanine; Hydrogen sulfide; Protoheme; Hexanesulfonate; L-Histidine; L-Homoserine; Hypoxanthine; Hexanoate (n-C6:0); Taurine; Isobutyrate; Indole 3 acetaldehyde; L-Isoleucine; Indole; Myo-Inositol; Isethionic acid; Isethionate; KDO(2)-lipid IV(A); Lactose; L-alanine-L-glutamate; KDO(2)-lipid (A); L-Lactate; Maltopentaose; Maltotetraose; Melibiose; L-Methionine; L methionine R oxide; Molybdate; Methanesulfonate; Nitrous oxide; Nicotinate; NMN; Nitrite; Nitrate; Nitric oxide; Uridine.
Boundary reactions, extracellular space, both ways: Octanoate (n-C8:0); Phenylacetaldehyde; Phenylacetic acid; Propionate (n-C3:0); 1-Propanol; L-Prolinylglycine; O-Phospho-L-serine; Putrescine; Pyridoxamine; Pyruvate; Quinate; Sulfate; Urate; L-Tyrosine; L-Valine; Ribitol; Spermidine; Thiocyanate; Urea; Salmochelin-S2-Fe-III; Salmochelin-S4-Fe-III; Salmochelin-SX; Shikimate; Sulfite; Sulfur; Sucrose; Sulfoacetate; Sulfoacetate; D-tartrate; Tetrathionate; Thymidine; Thymine; Trimethylamine; Trimethylamine N-oxide; Toluene; Trehalose; Thiosulfate; Tyramine; Uracil; Xanthine; Xanthosine 5'-phosphate; Xanthosine.
Boundary reactions, cytosol, leaves the system: 2-Octaprenyl-6-hydroxyphenol; P-Cresol; 5'-deoxyribose; Bis-molybdopterin guanine dinucleotide; Lipoate (protein bound); Siroheme.